MNXR111693: 3-fluorocatechol:oxygen 1,2-oxidoreductase

Reaction: 3-fluorocatechol + O2 = 2-Fluoro-cis,cis-muconate
Mass and charge balanced.
EC numbers: 1.13.11.1 (catechol 1,2-dioxygenase); 1.13.11.M6

The same reaction in each source database:
- KEGG R08114 (3-fluorocatechol:oxygen 1,2-oxidoreductase): 3-Fluorocatechol + Oxygen <=> 2-Fluoro-cis,cis-muconate
- MetaCyc RXN-10118: 3-fluorocatechol + dioxygen => 2-fluoromuconate + 2 H+
- ModelSEED rxn07902 (3-fluorocatechol:oxygen 1,2-oxidoreductase; R08114): O2 + 3-Fluorocatechol = 2 H+ + 2-Fluoro-cis,cis-muconate
